dibutylnitrosamine
Mus musculus, Comparative Toxicogenomics Database, MeSH C012279

Dibutylnitrosamine results in increased activity of protein:
- Ache (PMID 15881669)

Interactions in context:
- TRP53 gene mutant form results in increased susceptibility to dibutylnitrosamine (PMID 12706858)
